Pyridoxine 5'-phosphate biosynthesis in Methanosarcina mazei (strain ATCC BAA-159 / DSM 3647 / Goe1 / Go1 / JCM 11833 / OCM 88) (Methanosarcina frisia)

Class: Cofactor biosynthesis

Sub-pathway: pyridoxine 5'-phosphate from D-erythrose 4-phosphate
Step 3 of 5: Phosphoserine aminotransferase, gene serC (MM_2911), UniProt Q8PT12, EC 2.6.1.52
  O-phospho-L-serine + 2-oxoglutarate = 3-phosphooxypyruvate + L-glutamate [RHEA:14329]
  4-(phosphooxy)-L-threonine + 2-oxoglutarate = (R)-3-hydroxy-2-oxo-4-phosphooxybutanoate + L-glutamate [RHEA:16573]
  Cofactors: pyridoxal 5'-phosphate
  Location: Cytoplasm
  Function: Catalyzes the reversible conversion of 3-phosphohydroxypyruvate to phosphoserine and of 3-hydroxy-2-oxo-4-phosphonooxybutanoate to phosphohydroxythreonine.
  Evidence for the pathway: by sequence model
